dimethylsulfoniopropanoate biosynthesis III (algae and phytoplankton) (MetaCyc pathway; reactions matched in BKMS-react)

1. S-adenosyl-L-methionine + (2R)-2-hydroxy-4-(methylsulfanyl)butanoate = S-adenosyl-L-homocysteine + (2R)-4-(dimethylsulfaniumyl)-2-hydroxybutanoate
   enzyme: 2-hydroxy-4-(methylsulfanyl)butanoate S-methyltransferase (EC 2.1.1.373)
   note: This reaction has been proposed in |CITS: [9202120]|, but the exact details of it are unknown.; natural substrates
   ids: MetaCyc RXN-9754; BRENDA BR53187
2. (2R)-2-hydroxy-4-(methylsulfanyl)butanoate + NADP+ = 4-(methylsulfanyl)-2-oxobutanoate + NADPH + H+
   enzyme:  (EC 1.1.1.M69)
   note: This reaction has been proposed in |CITS: [9202120]|, but the exact details of it are unknown.; natural substrates
   ids: MetaCyc RXN-9753
3. L-methionine + 2-oxo carboxylate = 4-(methylsulfanyl)-2-oxobutanoate + proteinogenic amino acid
   enzyme: methionine transaminase (EC 2.6.1.88) [Escherichia coli K-12 ybdL; Arabidopsis thaliana BCAT3, BCAT4, ISS1]
   note: natural substrates, generic, protein
   ids: MetaCyc R15-RXN
4. (2R)-4-(dimethylsulfaniumyl)-2-hydroxybutanoate + H2O + oxidized electron carrier = dimethylsulfoniopropanoate + CO2 + reduced two electron carrier
   enzyme:  (EC 1.17.99)
   note: This reaction has been proposed in |CITS: [9202120]|, but the exact details of it are unknown.; natural substrates, generic
   ids: MetaCyc RXN-9755
Gene names in square brackets are Swiss-Prot proteins with that EC number.